(Gal)3(GalNAc)1(Glc)1(GlcNAc)2(LFuc)1(Cer)1 (cpd21558) in ModelSEED biochemistry

KEGG G00072

Formed in:
- UDP-N-acetyl-D-galactosamine + VI2Fuc-nLc6 <=> UDP + (Gal)3(GalNAc)1(Glc)1(GlcNAc)2(LFuc)1(Cer)1 (rxn39646)
Consumed in:
- UDP-galactose + (Gal)3(GalNAc)1(Glc)1(GlcNAc)2(LFuc)1(Cer)1 <=> UDP + (Gal)4(GalNAc)1(Glc)1(GlcNAc)2(LFuc)1(Cer)1 (rxn39645)